Curated chemical-gene interactions, Comparative Toxicogenomics Database
Organism: organism not stated

Interactions in context:
- the compound binds to and results in decreased activity of TBXA2R protein (PMID 16380483)

Compound: terutroban (MeSH C501362)
